Organism: Homo sapiens

Steps:

Step 1. SLC2A1 tetramer does not transport Glc from extracellular region to cytosol
Members of the SLC2A family encode glucose transporter (GLUT) proteins that mediate the facilitated diffusion of glucose between the extracellular space and the cytosol. While the monomeric protein can form a channel and transport glucose, kinetic studies suggest that the functional form of the protein is a homotetramer. SLC2A1 (GLUT1) is expressed by many cell types, notably endothelial cells, red blood cells and cells of the brain. Its low Km for glucose (~1 mM) relative to normal blood glucose concentration (~5 mM) allows these cells to take up glucose independent of changes in blood glucose levels. Defects in SLC2A1 can cause neurological disorders with wide phenotypic variability. The most severe 'classic' phenotype, GLUT1 deficiency syndrome 1 (GLUT1DS1; MIM:606777), comprises infantile-onset epileptic encephalopathy associated with delayed development, acquired microcephaly, motor incoordination and spasticity. A residual enzyme activity between 25-50% in mutations is the cause of the severe 'classic' phenotype. Mutations having this residual activity include R126L, K256V, K456*, Y449*, S342L, R223P and R126C (Rotstein et al. 2010, Seidner et al. 1998, Suls et al. 2009).
Failed reaction: it does not take place, and no products form. Normal inputs: Glc
Takes place in: extracellular region
Defective catalyst: SLC2A1 mutants [plasma membrane], lacking its normal D-glucose transmembrane transporter activity
Where:
  Glc = D-glucopyranose
  SLC2A1 mutants = any of SLC2A1 K256V, SLC2A1 K456*, SLC2A1 R126L, SLC2A1 R223P, SLC2A1 S342L, SLC2A1 Y449*
Evidence (PubMed): 19798636, 20687207, 9462754

Participating genes (1): SLC2A1

Name of the pathway: Defective SLC2A1 causes GLUT1 deficiency syndrome 1 (GLUT1DS1)
Reactome R-HSA-5619043

Parent pathway: SLC transporter disorders

Members of the SLC2A family encode glucose transporter (GLUT) proteins that mediate the facilitated diffusion of glucose between the extracellular space and the cytosol. While the monomeric protein can form a channel and transport glucose, kinetic studies suggest that the functional form of the protein is a homotetramer. SLC2A1 (GLUT1) is expressed by many cell types, notably endothelial cells, red blood cells and cells of the brain. Its low Km for glucose (~1 mM) relative to normal blood glucose concentration (~5 mM) allows these cells to take up glucose independent of changes in blood glucose levels. Defects in SLC2A1 can cause neurological disorders with wide phenotypic variability. The most severe 'classic' phenotype, GLUT1 deficiency syndrome 1 (GLUT1DS1; MIM:606777), comprises infantile-onset epileptic encephalopathy associated with delayed development, acquired microcephaly, motor incoordination and spasticity (Brockmann 2009, De Giorgis & Veggiotti 2013).
Evidence (PubMed): 19304421, 23890838